Organism: Sebaldella termitidis (strain ATCC 33386 / NCTC 11300)

Member: Cobalt transport protein CbiM, gene cbiM (Sterm_1003), UniProt D1AFI6
  Location: Cell inner membrane; Multi-pass membrane protein
  Function: Part of the energy-coupling factor (ECF) transporter complex CbiMNOQ involved in cobalt import.
  Evidence for the pathway: by sequence model

Pathway: adenosylcobalamin biosynthesis (cofactor biosynthesis) in Sebaldella termitidis (strain ATCC 33386 / NCTC 11300).
